Putative aga operon transcriptional repressor (agaR, b3131, UniProt P0ACK2)

Organism: Escherichia coli K-12 MG1655
General function: transcription, DNA-templated
Specific function: Probable repressor for the aga operon for N-acetyl galactosamine transport and metabolism.

Gene Ontology:
Function: DNA binding; intracellular; regulation of transcription, DNA-templated; sequence-specific DNA binding transcription factor activity; transcription, DNA-templated